4 reactions in ModelSEED biochemistry, ordered through shared intermediates.

1. rxn19764 | glycine:H-protein-lipoyllysine oxidoreductase (decarboxylating, acceptor-amino-methylating) | Glycine + H+ + PROTEIN-LIPOYLLYSINE <=> CO2 + AMINOMETHYLDIHYDROLIPOYL-GCVH | EC 1.4.4.2
2. rxn19766 | [protein]-8-S-aminomethyldihydrolipoyllysine:tetrahydrofolate aminomethyltransferase (ammonia-forming) | Tetrahydrofolate + AMINOMETHYLDIHYDROLIPOYL-GCVH <=> NH3 + 5-10-Methylenetetrahydrofolate + DIHYDROLIPOYL-GCVH | EC 2.1.2.10
3. rxn25042 | RXN-8629.c | NAD + DIHYDROLIPOYL-GCVH <=> NADH + H+ + PROTEIN-LIPOYLLYSINE | EC 1.8.1.4
4. rxn41294 | unnamed reaction | AMINOMETHYLDIHYDROLIPOYL-GCVH + THF-GLU-N <=> NH3 + DIHYDROLIPOYL-GCVH | EC 2.1.2.10

These steps belong to the MetaCyc pathway glycine cleavage.
Classes: Glycine Biosynthesis; Glycine Degradation; Proteinogenic Amino Acid Biosynthesis; Amino Acid Biosynthesis; Proteinogenic Amino Acid Degradation; Amino Acid Degradation; Degradation/Utilization/Assimilation